The PTS Glucitol (Gut) Family (TC 4.A.4)

Transporter Classification Database family. Class 4: Group Translocators; subclass 4.A: Phosphotransfer-driven Group Translocators. Superfamily: PTS-GFL Superfamily.

The Gut family consists only of glucitol-specific porters, but these occur both in Gram-negative and Gram-positive bacteria. IIGut of E. coli consists of three proteins, a IIA protein, a putative 4 TMS IIC2 protein and a putative 4 TMS IIC1 protein (Nguyen et al., 2006). The N- and C-termini as well as the IIB domain may thereby be localized to the cell cytoplasm, but the topology has not been established experimentally. IIAGut is believed to be phosphorylated on a histidyl residue, while IIBGut is probably phosphorylated on a cysteyl residue. However, these possibilities have not been demonstrated experimentally.